MNXR117667: chitobiase

Reaction: alpha-D-glucosamine 6-phosphate (MNXM1104065) + beta-D-glucosamine (MNXM1105684) + H(+) (MNXM1) = chitobiose 6'-phosphate (MNXM148155) + H2O (WATER)
Mass and charge balanced.
EC numbers: 3.2.1; 3.2.1.-

The same reaction in each source database:
- MetaCyc RXN-12629 (chitobiase): chitobiose 6'-phosphate + H2O => D-glucosamine + D-glucosamine 6-phosphate
- ModelSEED rxn40603 (chitobiase): H2O + CPD-15993 = GLUM + D-Glucosamine phosphate
